Organism: Arabidopsis thaliana
Source: AraCyc PMN 17

Reactions in order:
1. UDP-α-D-glucose + trans-zeatin-O-glucoside => H+ + trans-zeatin-O-glucoside-7-N-glucoside + UDP (EC 2.4.1)
   enzyme: UDP glycosyltransferase, encoded by UGT76C2 (AT5G05860), UGT76C1 (AT5G05870); evidence: PMID 15342621
   enzyme: enzyme, encoded by AT3G55700
2. UDP-α-D-glucose + cis-zeatin => H+ + cis-zeatin-7-N-glucoside + UDP (EC 2.4.1)
   enzyme: UDP glycosyltransferase, encoded by UGT76C2 (AT5G05860), UGT76C1 (AT5G05870); evidence: PMID 15342621
   enzyme: enzyme, encoded by AT3G55700
3. UDP-α-D-glucose + kinetin => H+ + kinetin-7-N-glucoside + UDP (EC 2.4.1)
   enzyme: UDP glycosyltransferase, encoded by UGT76C2 (AT5G05860), UGT76C1 (AT5G05870); evidence: PMID 15342621
   enzyme: enzyme, encoded by AT3G55700
4. UDP-α-D-glucose + benzyladenine => H+ + benzyladenine-7-N-glucoside + UDP (EC 2.4.1)
   enzyme: UDP glycosyltransferase, encoded by UGT76C2 (AT5G05860), UGT76C1 (AT5G05870); evidence: PMID 15342621
   enzyme: enzyme, encoded by AT3G55700
5. UDP-α-D-glucose + N6-dimethylallyladenine => H+ + isopentenyladenine-7-N-glucoside + UDP (EC 2.4.1)
   enzyme: UDP glycosyltransferase, encoded by UGT76C2 (AT5G05860), UGT76C1 (AT5G05870); evidence: PMID 15342621
   enzyme: enzyme, encoded by AT3G55700
6. UDP-α-D-glucose + dihydrozeatin => H+ + dihydrozeatin-7-N-glucose + UDP (EC 2.4.1)
   enzyme: UDP glycosyltransferase, encoded by UGT76C1 (AT5G05870); evidence: PMID 15342621
7. UDP-α-D-glucose + trans-zeatin => H+ + trans-zeatin-7-N-glucoside + UDP (EC 2.4.1)
   enzyme: UDP glycosyltransferase, encoded by UGT76C2 (AT5G05860), UGT76C1 (AT5G05870); evidence: PMID 15342621
   enzyme: enzyme, encoded by AT3G55700

Genes (8): UGT76C2, AT3G55700, UGT76C1, AT5G05900, AT5G05890, UGT76B1, AT3G55710, AT5G05880

This is the pathway cytokinins 7-N-glucoside biosynthesis

Identifier: PWY-2881
Pathway class: Glycosylation; Cytokinin Biosynthesis; Metabolic Clusters
References: PMID 1534621, 15342621, 8235622

Summary:
Supporting evidence for this pathway in Arabidopsis thaliana col: Enzyme(s) that catalyzes one or more of the key reactions in this pathway were predicted in Arabidopsis thaliana col. Summary from MetaCyc: Several types of cytokinins conjugation exist which render cytokinins inactive: O-xylosylation, O-glucosylation, and N-glucosylation. When plants are subjected to high levels of cytokinin application, the major conjugate that forms is the 7-N-glucoside [PMID 15342621]. Moreover, unlike O-glucosides, the glucosylation of which is reversible through the action of glucosidases, 7-N- and 9-N-glucosides are resistant to glucosidases [PMID 8235622]. This, taken with N-glucosides accumulation in plant subjected to high doses of cytokinins, has led to the suggestion that N-glucosylation is involved in detoxification [PMID 15342621].
